Reaction: 3-Hydroxypyruvate + Dihydroxyacetone + DhaK <-> Enzyme-ligand complex (SABIO-RK)

Escherichia coli: phosphoenolpyruvate---glycerone phosphotransferase (EC 2.7.1.121), dhaK (P76015). Source: Phosphoenolpyruvate- and ATP-dependent dihydroxyacetone kinases: covalent substrate-binding and kinetic mechanism (PMID 15476397).
  DhaK + 3-Hydroxypyruvate + Dihydroxyacetone => Enzyme-ligand complex